Pathway figure: Proteomics-based metabolic pathway reconstruction for the mature sugarbeet seed
Paper: Proteome-wide characterization of sugarbeet seed vigor and its tissue specific expression. Julie Catusse, et al. Proc Natl Acad Sci U S A. 2008 Jul 22;105(29):10262-10267. PMC2474813, F2

Caption: Proteomics-based metabolic pathway reconstruction for the mature sugarbeet seed. Red arrows and numbers correspond to biochemical functions identified by functional gene ontology annotation () from the proteome of mature sugarbeet seed (Table S2 and Table S4). Colored blocks represent known metabolic modules (). Black arrows represent individual functions undetected in the metabolic modules. Dotted black lines represent several consecutive functions undetected in these modules. Gray arrows materialize transfers of metabolites between different modules.
